Organism: Arabidopsis thaliana

Ligands in cell-cell communication lists:
1. CLE1 (CLAVATA3/ESR (CLE)-related protein 1): listed by PlantPhoneDB; from STRING
2. CLE10 (CLAVATA3/ESR (CLE)-related protein 10): listed by PlantPhoneDB; from STRING; from literature
3. CLE11 (CLAVATA3/ESR (CLE)-related protein 11): listed by PlantPhoneDB; from literature
4. CLE13 (CLAVATA3/ESR (CLE)-related protein 13): listed by PlantPhoneDB; from literature
5. CLE14 (CLAVATA3/ESR (CLE)-related protein 14): listed by PlantPhoneDB; from literature
6. CLE16 (CLAVATA3/ESR (CLE)-related protein 16): listed by PlantPhoneDB; from literature
7. CLE17 (CLAVATA3/ESR (CLE)-related protein 17): listed by PlantPhoneDB; from literature
8. CLE18 (CLAVATA3/ESR (CLE)-related protein 18): listed by PlantPhoneDB; from STRING; from literature
9. CLE19 (CLAVATA3/ESR (CLE)-related protein 19): listed by PlantPhoneDB; from STRING
10. CLE2 (CLAVATA3/ESR (CLE)-related protein 2): listed by PlantPhoneDB; from STRING
11. CLE20 (CLAVATA3/ESR (CLE)-related protein 20): listed by PlantPhoneDB; from literature
12. CLE21 (CLAVATA3/ESR (CLE)-related protein 21): listed by PlantPhoneDB; from literature
13. CLE25 (CLAVATA3/ESR (CLE)-related protein 25): listed by PlantPhoneDB; from STRING; from literature
14. CLE26 (CLAVATA3/ESR (CLE)-related protein 26): listed by PlantPhoneDB; from STRING; from literature
15. CLE40 (CLAVATA3/ESR (CLE)-related protein 40): listed by PlantPhoneDB; from STRING; from literature
16. CLE41 (CLAVATA3/ESR (CLE)-related protein 41): listed by PlantPhoneDB; from STRING; from literature
17. CLE44 (CLAVATA3/ESR (CLE)-related protein 44): listed by PlantPhoneDB; from literature
18. CLE45 (CLAVATA3/ESR (CLE)-related protein 45): listed by PlantPhoneDB; from literature
19. CLE8 (CLAVATA3/ESR (CLE)-related protein 8): listed by PlantPhoneDB; from literature
20. CLE9 (CLAVATA3/ESR (CLE)-related protein 9): listed by PlantPhoneDB; from literature
21. CLV3 (Protein CLAVATA 3): listed by PlantPhoneDB; from STRING; from literature

Receptor: CLV2
Protein name: Receptor-like protein CLAVATA2